EC 3.1.21.1: deoxyribonuclease I (BRENDA) (part 7 of 7)

Protein in Xanthisma gracile: studied in [Hirano 2008]
Substrates and products in Xanthisma gracile: DNA + H2O -> 5'-phosphooligonucleotides + ? (after 60 min of enzymatic digestion, the DNA content reaches 57% of the initial amount and 20% after 105 min, until complete digestion is achieved after 2 h) [Hirano 2008]
Localisation in Xanthisma gracile: nucleus (DNase I digestion in interphase nuclei) [Hirano 2008]
Names used in Xanthisma gracile: DNase I [Hirano 2008]

Protein in Drosophila melanogaster: studied in [Elgin 1981]
Natural substrates and products in Drosophila melanogaster: double-stranded DNA + H2O -> 5'-phosphooligonucleotides + ? (DNase I hypersensitive sites of chromatin near the 5'-ends of some genes, necessary for transcription by RNA polymerase II) [Elgin 1981]
Source tissue in Drosophila melanogaster: salivary gland [Elgin 1981]

Protein in Caenorhabditis elegans N2: studied in [Shi 2009]
Substrates and products in Caenorhabditis elegans N2: double-stranded DNA + H2O -> 5'-phosphooligonucleotides + ? [Shi 2009]; genome-wide mapping of DNase I hypersensitive sites in the multicellular model organism Caenorhabditis elegans by a high-resolution tiling array. Distribution of DNase I hypersensitive sites is strongly associated with functional elements in the genome [Shi 2009]

Protein in Mus musculus C57BL/6: Dnase1l3 (O55070) (C57BL/6 mice) [Napirei 2009]
Natural substrates and products in Mus musculus C57BL/6: DNase1 and DNase1/3 may substitute or cooperate with each other during DNA degradation, providing effective clearance after exposure or release from dying cells [Napirei 2009]
Substrates and products in Mus musculus C57BL/6: chromatin + H2O -> ? (recombinant DNase1 degrades chromatin effectively only in cooperation with serine proteases, such as plasmin or thrombin, which remove DNA-bound proteins. Recombinant DNase1/3 degrades chromatin without proteolytic help) [Napirei 2009]

Protein in Acinetobacter baumannii ATCC 19606T: strain ATCC19606T [Choi 2008]
Natural substrates and products in Acinetobacter baumannii ATCC 19606T: OmpA is a potential virulence factor involved in the induction of host cell death. Acinetobacter baumannii can secrete OmpA during colonization and infection. The pathogenic strategy is that OmpA translocates into the nuclei of host cells and degrades chromosomal DNA by DNAse I-like enzymatic activity [Choi 2008]
Substrates and products in Acinetobacter baumannii ATCC 19606T: Xenopus laevis DNA + H2O -> 5'-phosphooligonucleotides + ? (degrades chromosomal DNA with the characteristic DNA ladders and induces apoptosis of Xenopus embryos) [Choi 2008]

Protein in Arabidopsis thaliana: studied in [Kodama 2007]
Natural substrates and products in Arabidopsis thaliana: presence of DNase I hypersensitve sites at the 5' and/or 3' ends of most genes irrespective of their expression levels. Hypersensitive sites occur near cis-regulatory elements in the promoters of these genes and participate in the translational regulation by enhancing the access of chromatin remodeling factors and/or transcription factors to their target sites [Kodama 2007]

References:
[Elgin 1981] Elgin, S.C.R. DNase I-hypersensitive sites of chromatin (1981), Cell, 27, 413-415.
[Kodama 2007] Kodama, Y.; Nagaya, S.; Shinmyo, A.; Kato, K. Mapping and characterization of DNase I hypersensitive sites in Arabidopsis chromatin (2007), Plant Cell Physiol., 48, 459-470.
[Shi 2009] Shi, B.; Guo, X.; Wu, T.; Sheng, S.; Wang, J.; Skogerbo, G.; Zhu, X.; Chen, R. Genome-scale identification of Caenorhabditis elegans regulatory elements by tiling-array mapping of DNase I hypersensitive sites (2009), BMC Genomics, 10, 92.
[Napirei 2009] Napirei, M.; Ludwig, S.; Mezrhab, J.; Klöckl, T.; Mannherz, H.G. Murine serum nucleases - contrasting effects of plasmin and heparin on the activities of DNase1 and DNase1-like 3 (DNase1/3) (2009), FEBS J., 276, 1059-1073.
[Choi 2008] Choi, C.H.; Hyun, S.H.; Kim, J.; Lee, Y.C.; Seol, S.Y.; Cho, D.T.; Lee, J.C. Nuclear translocation and DNAse I-like enzymatic activity of Acinetobacter baumannii outer membrane protein A (2008), FEMS Microbiol. Lett., 288, 62-67.
[Hirano 2008] Hirano, J.; Miyamoto, K.; Ohta, H. Cytological investigation of Haplopappus gracilis (Nutt.) Gray: 5-methylcytosine-rich regions, fluorochrome banding and chromatin sensitivity to DNase I digestion (2008), Protoplasma, 233, 107-113.